Regulon: FdsR regulon
Organism: Burkholderia pseudomallei K96243
Source: RegPrecise 3
Regulator type: Transcription factor
Regulation mode: repressor (activator)
Size: 5 genes in 2 operons
Method: comparative genomics reconstruction; positions are relative to the first gene's start codon
Biological process: Formate oxydation
Effector: Formate
Regulator family: ModE
Regulator locus tag: BPSL2527
Regulog: FdsR - Burkholderia

Regulated operons:
- fdsG-fdsB-fdsA-fdsD. Site: TTATGCAATTCCGTTTCCTAT at -88 (score 5.7). Genes: fdsG (BPSL2528): NAD-dependent formate dehydrogenase (EC 1.2.1.2), gamma subunit; fdsB (BPSL2529): NAD-dependent formate dehydrogenase (EC 1.2.1.2), beta subunit; fdsA (BPSL2530): NAD-dependent formate dehydrogenase (EC 1.2.1.2), alpha subunit; fdsD (BPSL2531): NAD-dependent formate dehydrogenase (EC 1.2.1.2), delta subunit.
- fdsR. Sites: ATATGCGCTTATGATTCATAT at -107 (score 4.7); ATAGGAAACGGAATTGCATAA at -21 (score 5.7). Genes: fdsR (BPSL2527): Formate dehydrogenase transcriptional regulator FdsR, ModE family.
